Thiol group of chemicals interact with sulfuhydryl groups of proteins to form thiol adducts leads to Inhibition of lysyl oxidase
Key event relationship 1636, AOP-Wiki
Upstream event: Thiol group of chemicals interact with sulfuhydryl groups of proteins to form thiol adducts
Downstream event: Inhibition of lysyl oxidase

Part of:
- Inhibition of lysyl oxidase leading to enhanced chronic fish toxicity (AOP 242)